yybP-ykoY regulon
Ralstonia metallidurans CH34, RegPrecise 3

Regulator family: RF00080
Regulog: yybP-ykoY - Ralstonia
Regulator type: RNA regulatory element
Size: 1 genes in 1 operons
Method: comparative genomics reconstruction; positions are relative to the first gene's start codon

Regulated operons:
- ykoY. Element: GGGAAGTTAAAGGGG... at -258 (score 62.1). Genes: ykoY (Rmet_2567): Membrane protein TerC, possibly involved in tellurium resistance.
